Serine/threonine-protein phosphatase 5 (gene PPP5C, UniProt P53041, HMDBP08687, locus 19q13.3); also called PP-T, PP5, PPT, Protein phosphatase T

Organism: Homo sapiens
EC: 3.1.3.16
Location: Nucleus; Cytoplasm
General function: Involved in hydrolase activity
Specific function: May play a role in the regulation of RNA biogenesis and/or mitosis. In vitro, dephosphorylates serine residues of skeletal muscle phosphorylase and histone H1.
Domains: Metallophos (PF00149), TPR_1 (PF00515), PPP5 (PF08321)

Reactions
A phosphoprotein + Water = a protein + Phosphate (experimental data)

Pathways
MAPK signaling pathway (map04010)

Associated metabolites
Fe2+; Manganese; Phosphate; Calcium; Water; TGF-beta

Gene Ontology
Biological process: transcription, DNA-dependent; response to morphine; positive regulation of I-kappaB kinase/NF-kappaB cascade; protein dephosphorylation; mitosis
Cellular component: neuron projection; neuronal cell body; Golgi apparatus; nucleus; cytosol
Component: cell part; nucleus; intracellular part; intracellular membrane-bounded organelle; membrane-bounded organelle; organelle; cytoplasm
Function: cation binding; metal ion binding; hydrolase activity, acting on ester bonds; binding; catalytic activity; hydrolase activity; phosphoric ester hydrolase activity; phosphatase activity; phosphoprotein phosphatase activity; protein serine/threonine phosphatase activity; ion binding
Molecular function: signal transducer activity; protein serine/threonine phosphatase activity; metal ion binding
Process: cellular metabolic process; phosphorus metabolic process; metabolic process; phosphate metabolic process; dephosphorylation; protein amino acid dephosphorylation

References
PMID 15489334, PMID 19413330, PMID 15057824, PMID 7925273, PMID 8666404, PMID 8561788, PMID 9405394, PMID 9482716